Stabilization of p53

Organism: Homo sapiens
Source: Reactome R-HSA-69541

Parent pathway: p53-Dependent G1 DNA Damage Response
Sub-pathways:
- Autodegradation of the E3 ubiquitin ligase COP1

Later studies pin-pointed that a single serine (Ser-15) was phosphorylated by ATM and phosphorylation of Ser-15 was rapidly-induced in IR-treated cells and this response was ATM-dependent (Canman et al, 1998; Banin et al, 1998 and Khanna et al, 1998). ATM also regulates the phosphorylation of p53 at other sites, especially Ser-20, by activating other serine/threonine kinases in response to IR (Chehab et al, 2000; Shieh et al, 2000; Hirao et al 2000). Phosphorylation of p53 at Ser-20 interferes with p53-MDM2 interaction. MDM2 is transcriptionally activated by p53 and is a negative regulator of p53 that targets it for degradation (Haupt et al, 1997; Kubbutat et al, 1997). In addition modification of MDM2 by ATM also affects p53 stabilization (Maya et al, 2001).
References, PMID: 10673501, 10710310, 11331603, 10673500

Steps, following the curated links (steps without a link are placed after those that make their inputs):

Step 1. MDM2 forms homo- or heterodimers
To efficiently function as an E3 ubiquitin ligase, MDM2 has to form dimers or higher order oligomers. MDM2 can homodimerize (Cheng et al. 2011) or heterodimerize with MDM4 (MDMX) (Sharp et al. 1999, Huang et al. 2011, Pant et al. 2011). Dimerization involves the RING domain of MDM2 and/or MDM4. Heterodimers of MDM2 and MDM4 may be particularly important during embryonic development (Pant et al. 2011).
Inputs: 2 p-MDM2 + p-S166,S188-MDM2,MDM4
Outputs: p-S166,S188-MDM2 dimer, p-S166,S188-MDM2:MDM4
Compartment: nucleoplasm
Inhibitors (-): p-S1981,Ac-K3016-ATM
Where:
  p-MDM2: with O-phospho-L-serine at 166, O-phospho-L-serine at 188
  p-S166,S188-MDM2,MDM4 = any of MDM4, p-MDM2
  p-S166,S188-MDM2 dimer, p-S166,S188-MDM2:MDM4 = any of p-S166,S188-MDM2 dimer, p-S166,S188-MDM2:MDM4
  p-S166,S188-MDM2 dimer = complex of 2 p-MDM2
  p-S166,S188-MDM2:MDM4 = complex of MDM4, p-MDM2
  p-S1981,Ac-K3016-ATM: with O-phospho-L-serine at 1981, N6-acetyl-L-lysine at 3016
References, PMID: 21986495, 10608892, 21730163, 21730132
Follows, from another pathway: MDM2 translocates to the nucleus (in Regulation of TP53 Degradation)
Followed by: step 2, step 5
Leads on, in another pathway, to: MDM2 binds RUNX3 (in Regulation of RUNX3 expression and activity); MDM2 homodimers auto-ubiquitinate (in Regulation of TP53 Degradation); MDM2 ubiquitinates DYRK2 (in Regulation of TP53 Activity through Phosphorylation); MDM2 ubiquitinates JMY (in Regulation of TP53 Activity through Methylation)

Step 2. MDM2 binds TP53
The N-terminal portion of MDM2 binds the N-terminal transactivation domain of TP53 (p53) and inhibits transcriptional transactivation by TP53 (Momand et al. 1992, Oliner et al. 1992, Oliner et al. 1993, Chen et al. 1993).
Inputs: p-S166,S188-MDM2 dimer, p-S166,S188-MDM2:MDM4 + TP53 Tetramer
Outputs: p-S166,S188-MDM2 dimer, p-S166,S188-MDM2,MDM4:TP53
Compartment: nucleoplasm
Inhibitors (-): PHF20
Where:
  TP53 Tetramer = complex of 4 TP53
  p-S166,S188-MDM2 dimer, p-S166,S188-MDM2,MDM4:TP53 = complex of p-S166,S188-MDM2 dimer, p-S166,S188-MDM2:MDM4, TP53 Tetramer
References, PMID: 1535557, 21986495, 1614537, 7686617, 8479525, 14507994
Follows, from another pathway: TP53 forms homotetramers (in Regulation of TP53 Expression)
Followed by: step 3
Leads on, in another pathway, to: p14ARF forms a ternary complex with MDM2 and TP53 (in Oncogene Induced Senescence)

Step 3. MDM2 ubiquitinates TP53
MDM2 is an ubiquitin ligase whose expression is positively regulated by TP53 (p53) (Wu et al. 1993). MDM2 binds TP53 tetramer (Maki 1999) and promotes its ubiquitination and subsequent degradation (Fuchs et al. 1998). Formation of MDM2 homodimers (Cheng et al. 2011) or heterodimers with MDM4 (MDMX) is needed for efficient ubiquitination of TP53 (Linares et al. 2003). While MDM2-TP53 binding occurs at the amino-terminus of TP53, MDM2 ubiquitinates TP53 lysine residues at the carboxy-terminus. Acetylation of those lysines can inhibit MDM2-dependent ubiquitination (Li et al. 2002).
Inputs: 12 Ubiquitin + p-S166,S188-MDM2 dimer, p-S166,S188-MDM2,MDM4:TP53
Outputs: PolyUb-TP53 Tetramer + p-S166,S188-MDM2 dimer, p-S166,S188-MDM2:MDM4
Compartment: nucleoplasm
Catalyst: p-S166,S188-MDM2 dimer, p-S166,S188-MDM2,MDM4:TP53, ubiquitin protein ligase activity (EC 2.3.2.-)
Inhibitors (-): p14ARF:p-S166,S188-MDM2 dimer,p-S166,S188-MDM2:MDM4 (active unit: p14ARF (CDKN2A))
Where:
  Ubiquitin = any of RPS27A(1-76), UBA52(1-76), UBB(1-76), UBB(77-152), UBB(153-228), UBC(1-76), UBC(77-152), UBC(153-228), UBC(229-304), UBC(305-380), UBC(381-456), UBC(457-532), UBC(533-608), UBC(609-684)
  PolyUb-TP53 Tetramer = complex of 4 PolyUb-TP53
  PolyUb-TP53: with ubiquitinylated lysine
  p14ARF:p-S166,S188-MDM2 dimer,p-S166,S188-MDM2:MDM4 = complex of p-S166,S188-MDM2 dimer, p-S166,S188-MDM2:MDM4, p14ARF (CDKN2A)
References, PMID: 12421820, 10347217, 9824166, 8319905, 21986495, 10722742, 14507994
Followed by: step 4
Leads on, in another pathway, to: GTSE1 binds TP53 (in G2/M Checkpoints); USP7 deubiquitinates TP53 and counteracts MDM2 (in Regulation of TP53 Degradation)

Step 4. Ubiquitinated TP53 translocates to the cytosol
Upon MDM2-mediated ubiquitination, TP53 is exported from the nucleus to the cytosol. TP53 nuclear export requires the nuclear export sequence (NES) of TP53, but not the NES of MDM2 (Boyd et al. 2000. Geyer et al. 2000).
Inputs: PolyUb-TP53 Tetramer [nucleoplasm]
Outputs: PolyUb-TP53 Tetramer [cytosol]
References, PMID: 10980695, 10980696

Step 5. Phosphorylation of MDM4 by ATM
Human MDM4 (MDMX) is phosphorylated on serine residue S403 by ATM. This site is important for MDM2-mediated ubiquitination of MDM4 after induction of double strand DNA breaks (Pereg et al. 2005, Chen et al. 2005).
Inputs: ATP + p-S166,S188-MDM2:MDM4
Outputs: ADP + p-S166,S188-MDM2:p-S403-MDM4
Compartment: nucleoplasm
Catalyst: p-S1981,Ac-K3016-ATM, protein serine/threonine kinase activity (EC 2.7.11.-)
Where:
  p-S166,S188-MDM2:p-S403-MDM4 = complex of p-MDM2, p-S403-MDM4
  p-S403-MDM4: with O-phospho-L-serine at 403
References, PMID: 16163388, 15788536
Followed by: step 6

Step 6. Phosphorylation of MDM4 by CHEK2
CHEK2 (Chk2) kinase is required for phosphorylation of MDM4 at serine residues S342 and S367 in vivo. CHEK2-mediated phosphorylation stimulates MDM4 ubiquitination by MDM2 and subsequent degradation (Chen et al. 2005).
Inputs: p-S166,S188-MDM2:p-S403-MDM4 + 2 ATP
Outputs: 2 ADP + p-S166,S188-MDM2:p-S346,S367,S403-MDM4
Compartment: nucleoplasm
Catalyst: p-S,3T-CHEK2, protein serine/threonine kinase activity (EC 2.7.11.-)
Where:
  p-S166,S188-MDM2:p-S346,S367,S403-MDM4 = complex of p-S346,S367,S403-MDM4, p-MDM2
  p-S346,S367,S403-MDM4: with O-phospho-L-serine at 342, O-phospho-L-serine at 367, O-phospho-L-serine at 403
  p-S,3T-CHEK2: with O-phospho-L-threonine at 68, O-phospho-L-serine at 379, O-phospho-L-threonine at 383, O-phospho-L-threonine at 387
References, PMID: 16163388
Follows, from another pathway: p-T68-CHEK2 autophosphorylates (in Recruitment and ATM-mediated phosphorylation of repair and signaling proteins at DNA double strand breaks)
Followed by: step 7

Step 7. MDM2 ubiquitinates phosphorylated MDM4
Once MDM4 is phosphorylated by ATM and CHEK2 in response to DNA damage, MDM2 ubiquitinates MDM4 and targets it for degradation (Chen et al. 2005, Pereg et al. 2005). The presence of MDM4 stimulates auto-ubiquitination of MDM2 (Linares et al. 2003).
Inputs: 6 Ubiquitin + p-S166,S188-MDM2:p-S346,S367,S403-MDM4
Outputs: PolyUb,p-S166,S188-MDM2:PolyUb,p-S342,S367,S403-MDM4
Compartment: nucleoplasm
Catalyst: p-S166,S188-MDM2:p-S346,S367,S403-MDM4, ubiquitin protein ligase activity (EC 2.3.2.-)
Where:
  PolyUb,p-S166,S188-MDM2:PolyUb,p-S342,S367,S403-MDM4 = complex of Ub,p-MDM2, PolyUb,p-S342,S367,S403-MDM4
  Ub,p-MDM2: with O-phospho-L-serine at 166, O-phospho-L-serine at 188, ubiquitinylated lysine
  PolyUb,p-S342,S367,S403-MDM4: with O-phospho-L-serine at 342, O-phospho-L-serine at 367, O-phospho-L-serine at 403, ubiquitinylated lysine
References, PMID: 16163388, 15788536, 14507994
Leads on, in another pathway, to: USP2 binds the heterodimer of MDM2 and MDM4 (in Regulation of TP53 Degradation); DAXX binds Ub-MDM2 and USP7 (in Regulation of TP53 Degradation)

Step 8. ATM phosphorylates TP53 at S15
In response to DNA double strand breaks, serine at position 15 of the TP53 (p53) tumor suppressor protein is rapidly phosphorylated by the ATM kinase. This serves to stabilize the p53 protein. A rise in the levels of the p53 protein induces the expression of p21 cyclin-dependent kinase inhibitor. This prevents the normal progression from G1 to S phase, thus providing a check on replication of damaged DNA (Banin et al. 1998, Canman et al. 1998, Khanna et al. 1998).
Inputs: TP53 Tetramer + 4 ATP
Outputs: 4 ADP + p-S15-TP53 Tetramer
Compartment: nucleoplasm
Catalyst: p-S1981,Ac-K3016-ATM, protein serine/threonine kinase activity (EC 2.7.11.-)
Where:
  p-S15-TP53 Tetramer = complex of 4 p-S15-TP53
  p-S15-TP53: with O-phospho-L-serine at 15
References, PMID: 9733514, 9843217, 9733515
Follows, from another pathway: MRN activates ATM (in Sensing of DNA Double Strand Breaks); MRN bound to shortened telomeres activates ATM (in DNA Damage/Telomere Stress Induced Senescence); TP53 forms homotetramers (in Regulation of TP53 Expression)
Followed by: step 9
Leads on, in another pathway, to: PLK3 phosphorylates TP53 (in Regulation of TP53 Activity through Phosphorylation); TP53 binds the CDKN1A promoter (in DNA Damage/Telomere Stress Induced Senescence); CHEK1 phosphorylates TP53 (in G2/M DNA damage checkpoint)

Step 9. CHEK2 phosphorylates TP53
CHEK2 (Chk2) phosphorylates TP53 (p53) at serine residue S20 (Hirao et al. 2000, Shieh et al. 2000, Chehab et al. 2000). Phosphorylation of TP53 at serine residue S20 is necessary for DNA damage-induced TP53 stabilization as it compromises the interaction of TP53 with the ubiquitin ligase MDM2 (Chehab et al. 1999, Chehab et al. 2000). S20 phosphorylation is also required for the induction of TP53-dependent transcripts in response to DNA damage (Hirao et al. 2000).
Inputs: 4 ATP + p-S15-TP53 Tetramer
Outputs: 4 ADP + p-S15,S20-TP53 Tetramer
Compartment: nucleoplasm
Catalyst: p-S,3T-CHEK2, protein serine/threonine kinase activity (EC 2.7.11.-)
Where:
  p-S15,S20-TP53 Tetramer = complex of 4 p-S15,S20-TP53
  p-S15,S20-TP53: with O-phospho-L-serine at 20, O-phospho-L-serine at 15
References, PMID: 10673501, 10710310, 10673500, 10570149
Follows, from another pathway: p-T68-CHEK2 autophosphorylates (in Recruitment and ATM-mediated phosphorylation of repair and signaling proteins at DNA double strand breaks); Dissociation of the COP1-p53 complex (in Autodegradation of the E3 ubiquitin ligase COP1); ATR phosphorylates TP53 (in G2/M DNA damage checkpoint)
Leads on, in another pathway, to: TP53 binds the TP53INP1 gene (in TP53 Regulates Transcription of Genes Involved in Cytochrome C Release); DYRK2 phosphorylates TP53 (in Regulation of TP53 Activity through Phosphorylation); TP53 binds the NLRC4 gene (in TP53 Regulates Transcription of Caspase Activators and Caspases); TP53 binds the CASP10 gene (in TP53 Regulates Transcription of Caspase Activators and Caspases); TP53 binds TNFRSF10A,TNFRSF10B,TNFRSF10C,TNFRSF10D genes (in TP53 Regulates Transcription of Death Receptors and Ligands); TP53 binds POU4F1 (in Regulation of TP53 Activity through Association with Co-factors); TP53 binds the BCL6 gene (in TP53 regulates transcription of several additional cell death genes whose specific roles in p53-dependent apoptosis remain uncertain); TP53 binds the PCBP4 gene (in TP53 Regulates Transcription of Genes Involved in G1 Cell Cycle Arrest); TP53 binds the MDM2 gene (in Regulation of TP53 Degradation); BRD7 binds TP53 and EP300 (in Regulation of TP53 Activity through Acetylation); TP53 binds the TRIAP1 gene (in TP53 Regulates Transcription of Genes Involved in Cytochrome C Release); ING2 recruits EP300 to TP53 (in PI5P Regulates TP53 Acetylation); TP53 binds the BTG2 gene (in TP53 regulates transcription of additional cell cycle genes whose exact role in the p53 pathway remain uncertain); TP53 and CREBBP bind BNIP3L gene (in TP53 Regulates Transcription of Genes Involved in Cytochrome C Release); TP53 binds POU4F2 (in Regulation of TP53 Activity through Association with Co-factors); TP53 binds the PMAIP1 (NOXA) promoter (in Activation of NOXA and translocation to mitochondria); TP53 binds the RABGGTA gene (in TP53 regulates transcription of several additional cell death genes whose specific roles in p53-dependent apoptosis remain uncertain); TP53 in complex with EP300, PRMT1 and CARM1 binds the GADD45A promoter (in TP53 Regulates Transcription of Genes Involved in G2 Cell Cycle Arrest); TP53 binds the NDRG1 gene promoter (in TP53 regulates transcription of several additional cell death genes whose specific roles in p53-dependent apoptosis remain uncertain); TP53 binds the RGCC gene (in TP53 regulates transcription of additional cell cycle genes whose exact role in the p53 pathway remain uncertain); TP53 binds the CDKN1A promoter (in DNA Damage/Telomere Stress Induced Senescence); TP53 binds the complex of JMY, EP300 and TTC5 (in Regulation of TP53 Activity through Methylation); TP53 binds the PLAGL1 gene (in TP53 regulates transcription of additional cell cycle genes whose exact role in the p53 pathway remain uncertain); TP53 binds the ARID3A gene (in TP53 Regulates Transcription of Genes Involved in G1 Cell Cycle Arrest); TP53 binds the APAF1 gene promoter (in TP53 Regulates Transcription of Caspase Activators and Caspases); TP53 binds the STEAP3 gene (in TP53 Regulates Transcription of Genes Involved in Cytochrome C Release); SMYD2 methylates TP53 (in Regulation of TP53 Activity through Methylation); TP53 or TP63 binds the GSDME gene (in Pyroptosis); TP53 binds ZNF385A gene (in Regulation of TP53 Activity through Association with Co-factors); TP53 binds the AIFM2 gene promoter (in TP53 Regulates Transcription of Genes Involved in Cytochrome C Release); RNF34 or RFFL ubiquitinates phosphorylated TP53 (in Regulation of TP53 Degradation); TP53 binds the PMS2 gene (in TP53 Regulates Transcription of DNA Repair Genes); p53 family members bind ASPP1 or ASPP2 (in Regulation of TP53 Activity through Association with Co-factors); TP53 binds the E2F7 gene (in TP53 Regulates Transcription of Genes Involved in G1 Cell Cycle Arrest); SETD8 methylates TP53 (in Regulation of TP53 Activity through Methylation); TP53 binds the BID gene promoter (in TP53 Regulates Transcription of Genes Involved in Cytochrome C Release); SETD9 methylates TP53 (in Regulation of TP53 Activity through Methylation); KAT6A and PML bind TP53 (in Regulation of TP53 Activity through Acetylation); TP53 binds the IKBIP gene promoter (in Regulation of NF-kappa B signaling); TP53 binds the CCNK gene (in TP53 Regulates Transcription of DNA Repair Genes); TP53 binds the CASP6 gene (in TP53 Regulates Transcription of Caspase Activators and Caspases); TP53 and E2F4 bind the CDC25C gene (in TP53 Regulates Transcription of Genes Involved in G2 Cell Cycle Arrest); TP53 binds PPP1R13L (in Regulation of TP53 Activity through Association with Co-factors); TP53 binds the DDB2 gene (in TP53 Regulates Transcription of DNA Repair Genes); TP53 binds the FANCC gene (in TP53 Regulates Transcription of DNA Repair Genes); TP53 and AP-1 bind the MSH2 promoter (in TP53 Regulates Transcription of DNA Repair Genes); TP53 binds the BCL2L14 gene (in TP53 regulates transcription of several additional cell death genes whose specific roles in p53-dependent apoptosis remain uncertain); TP53INP1 and HIPK2 bind TP53 (in Regulation of TP53 Activity through Phosphorylation); CK2:FACT phosphorylates TP53 (in Regulation of TP53 Activity through Phosphorylation); TP53 binds the PRDM1 gene (in Regulation of TP53 Expression); TP53 binds the PIDD1 gene (in TP53 Regulates Transcription of Caspase Activators and Caspases); NOC2L binds TP53 (in Regulation of TP53 Activity through Phosphorylation); TP53 binds the PLK3 gene (in TP53 regulates transcription of additional cell cycle genes whose exact role in the p53 pathway remain uncertain); TP53 or TP63 binds the PERP gene (in TP53 regulates transcription of several additional cell death genes whose specific roles in p53-dependent apoptosis remain uncertain); TP53 binds ZNF385A (in Transcriptional activation of cell cycle inhibitor p21); TP53 binds the BIRC5 gene (in TP53 regulates transcription of several additional cell death genes whose specific roles in p53-dependent apoptosis remain uncertain); TP53 binds the PLK2 gene (in TP53 regulates transcription of additional cell cycle genes whose exact role in the p53 pathway remain uncertain); TP53 binds the IGFBP3 gene (in TP53 Regulates Transcription of Death Receptors and Ligands); TP53 binds the MLH1 gene (in TP53 Regulates Transcription of DNA Repair Genes)

Step 10. ATM phosphorylates MDM2
ATM phosphorylates MDM2 on three serine residues (S386, S395, S407) and one threonine residue (T419) in vicinity to the RING domain. ATM-mediated phosphorylation of MDM2 in response to DNA damage (DNA double strand breaks) prevents MDM2 dimerization, binding of TP53 (p53) and MDM2-mediated ubiquitination of TP53 (Cheng et al. 2009, Cheng et al. 2011).
Inputs: p-MDM2 + 4 ATP
Outputs: 4 ADP + p-5S,T-MDM2
Compartment: nucleoplasm
Catalyst: p-S1981,Ac-K3016-ATM, protein serine/threonine kinase activity (EC 2.7.11.-)
Where:
  p-5S,T-MDM2: with O-phospho-L-serine at 166, O-phospho-L-serine at 188, O-phospho-L-serine at 386, O-phospho-L-serine at 395, O-phospho-L-serine at 407, O-phospho-L-threonine at 419
References, PMID: 19816404, 21986495
Follows, from another pathway: MRN activates ATM (in Sensing of DNA Double Strand Breaks); MDM2 translocates to the nucleus (in Regulation of TP53 Degradation)

Participating genes (sub-pathways included) (44): ADRM1, ATM, CDKN2A, CHEK2, COP1, MDM2, MDM4, PHF20, PSMA1, PSMA2, PSMA3, PSMA4, PSMA5, PSMA6, PSMA7, PSMB1, PSMB2, PSMB3, PSMB4, PSMB5, PSMB6, PSMB7, PSMC1, PSMC2, PSMC3, PSMC4, PSMC5, PSMC6, PSMD1, PSMD11, PSMD12, PSMD13, PSMD14, PSMD2, PSMD3, PSMD6, PSMD7, PSMD8, RPS27A, SEM1, TP53, UBA52, UBB, UBC